# lbp-4, Protein LBP-4 (Caenorhabditis elegans)

Lipid-related gene in the LIPID MAPS Proteome Database (LMP008276). Gene ID 179161. UniProt Q23092.

Synonyms: CELE_ZK742.5
Alternate names: Protein LBP-4
Similarity: Belongs to the calycin superfamily. Fatty-acid binding protein (FABP) family. {ECO:0000305}.
GO function: lipid binding (IEA); transporter activity (IEA)
Domains: Calycin; Calycin-like; Cytosolic fatty-acid binding